Receptor: Adcyap1r1
Organism: Mus musculus
Protein name: Pituitary adenylate cyclase-activating polypeptide type I receptor

Ligands in cell-cell communication lists:
Adcyap1 (Pituitary adenylate cyclase-activating polypeptide): listed by Baccin 2020, Cain 2020, CellChatDB v2, CellTalkDB, ConnectomeDB2025, LIANA mouse consensus, NeuronChatDB, NicheNet v1, Skelly 2018, Yuzwa 2016; PACAP signalling; secreted signaling; Neuropeptide; secreted ligand; curators' verdict: not expressed; PMID 21350482, 31284862, 10100920, 10583729, 11931347, 12429744, 16930633, 8146174, 8253796, 8703026
Vip (VIP peptides): listed by Baccin 2020, Cain 2020, CellTalkDB, ConnectomeDB2025, LIANA mouse consensus, NicheNet v1, Skelly 2018; inferred from the human pair; secreted ligand; curators' verdict: not expressed; PMID 31284862, 10583729, 8146174, 16930633, 11931347
Adm (Pro-adrenomedullin): listed by LIANA mouse consensus, NicheNet v1; predicted
Adm2 (Protein ADM2): listed by LIANA mouse consensus, NicheNet v1; predicted
Avp (Vasopressin-neurophysin 2-copeptin): listed by LIANA mouse consensus, NicheNet v1; predicted
Calca (Calcitonin gene-related peptide 1): listed by LIANA mouse consensus, NicheNet v1; predicted
Calm1 (Calmodulin-1): listed by Cain 2020, NicheNet v1; predicted
Cga (Glycoprotein hormones alpha chain): listed by LIANA mouse consensus, NicheNet v1; predicted
Crh (Corticotropin-releasing hormone): listed by LIANA mouse consensus, NicheNet v1; predicted
Fshb (Follitropin subunit beta): listed by LIANA mouse consensus, NicheNet v1; predicted
Ghrh (Somatoliberin): listed by LIANA mouse consensus, NicheNet v1; predicted
Gip (Gastric inhibitory polypeptide): listed by LIANA mouse consensus, NicheNet v1; predicted
Iapp (Islet amyloid polypeptide): listed by LIANA mouse consensus, NicheNet v1; predicted
Insl3 (Insulin-like 3): listed by LIANA mouse consensus, NicheNet v1; predicted
Lhb (Lutropin subunit beta): listed by LIANA mouse consensus, NicheNet v1; predicted
Nps (Neuropeptide S): listed by LIANA mouse consensus, NicheNet v1; predicted
Pomc (Pro-opiomelanocortin): listed by LIANA mouse consensus, NicheNet v1; predicted
Pth (Parathyroid hormone): listed by LIANA mouse consensus, NicheNet v1; predicted
Pth2 (Tuberoinfundibular peptide of 39 residues): listed by LIANA mouse consensus, NicheNet v1; predicted
Pthlh (Parathyroid hormone-related protein): listed by LIANA mouse consensus, NicheNet v1; predicted
Rln3 (Relaxin-3): listed by LIANA mouse consensus, NicheNet v1; predicted
Tshb (Thyrotropin subunit beta): listed by LIANA mouse consensus, NicheNet v1; predicted
Calcb (Calcitonin gene-related peptide 2): listed by NicheNet v1; predicted
Gcg (Pro-glucagon): listed by NicheNet v1; predicted
PACAP27: listed by Yuzwa 2016
Rln1 (Prorelaxin 1): listed by NicheNet v1; predicted
Sct (Secretin): listed by NicheNet v1